# Cd59b
Organism: Mus musculus
Protein name: CD59B glycoprotein

Ligands in cell-cell communication lists:
C9 (Complement component C9): listed by ConnectomeDB2025; inferred from the human pair; PMID 16844690
Cd2 (T-cell surface antigen CD2): listed by ConnectomeDB2025; inferred from the human pair; PMID 1385156